EC 2.7.1.45: 2-dehydro-3-deoxygluconokinase (BRENDA)
Reaction: ATP + 2-dehydro-3-deoxy-D-gluconate = ADP + 2-dehydro-3-deoxy-6-phospho-D-gluconate
Class: Transferases > Transferring phosphorus-containing groups > Phosphotransferases with an alcohol group as acceptor
Synonyms: 2-keto-3-deoxy-D-gluconate kinase, 2-keto-3-deoxy-D-gluconic acid kinase, 2-keto-3-deoxygluconate kinase, 2-keto-3-deoxygluconokinase, HVO_0549, KDG kinase, KDGK, KDGK-1, ketodeoxygluconokinase, kinase, 2-keto-3-deoxyglucono- (phosphorylating), Ta0122
BRENDA pathways: Entner Doudoroff pathway; degradation of sugar acids; sulfated glycosaminoglycan metabolism
KEGG pathways: Microbial metabolism in diverse environments; Pentose phosphate pathway
MetaCyc pathways: 3,6-anhydro-alpha-L-galactopyranose degradation; 4-deoxy-L-threo-hex-4-enopyranuronate degradation; D-fructuronate degradation; D-galacturonate degradation I; Entner-Doudoroff pathway III (semi-phosphorylative); alginate degradation; glucose degradation (oxidative)

Cynkin, M.A.; Ashwell, G. Uronic acid metabolism in bacteria: IV. Purification and properties of 2-keto-3-deoxy-D-gluconokinase in Escherichia coli (1969), J. Biol. Chem., 235, 1576-1579.
Organisms: Escherichia coli, Klebsiella aerogenes, no activity in Azobacter agilis, no activity in Neurospora crassa, no activity in Salmonella typhimurium
Substrates and products: ATP + 2-dehydro-3-deoxy-D-gluconate -> ADP + 6-phospho-2-dehydro-3-deoxy-D-gluconate [Escherichia coli, Klebsiella aerogenes]; CTP + 2-dehydro-3-deoxy-D-gluconate -> CDP + 6-phospho-2-dehydro-3-deoxy-D-gluconate (8% of the activity with ATP) [Escherichia coli, Klebsiella aerogenes]; GTP + 2-dehydro-3-deoxy-D-gluconate -> GDP + 6-phospho-2-dehydro-3-deoxy-D-gluconate (34% of the activity with ATP) [Escherichia coli, Klebsiella aerogenes]; ITP + 2-dehydro-3-deoxy-D-gluconate -> IDP + 6-phospho-2-dehydro-3-deoxy-D-gluconate (75% of the activity with ATP) [Escherichia coli, Klebsiella aerogenes]; UTP + 2-dehydro-3-deoxy-D-gluconate -> UDP + 6-phospho-2-dehydro-3-deoxy-D-gluconate (7% of the activity with ATP) [Escherichia coli, Klebsiella aerogenes]
Metals and ions: Co2+ (divalent cation required) [Escherichia coli]; Mg2+ (divalent cation required) [Escherichia coli]; Mn2+ (divalent cation required, most effective at a ratio of Mn2+ and ATP of 1:3, deviation from this ratio is inhibitory at several concentration levels) [Escherichia coli]
Inhibitors (-): Mn2+ (divalent cation required, most effective at a ratio of Mn2+ and ATP of 1:3, deviation from this ratio is inhibitory at several concentration levels) [Escherichia coli]
KM: 1 mM for 2-dehydro-3-deoxy-D-gluconate [Escherichia coli]
Specific activity: assay method [Escherichia coli]
pH optimum: 5.6-6 (acetate buffer) [Escherichia coli]
pH range: 4.7-8 (pH 4.7: about 50% of maximum activity, pH 8: about 85% of maximum activity, acetate buffer) [Escherichia coli]
Storage: -15°C, retains more than 50% of activity after 2 weeks [Escherichia coli]

Pouyssegur, J.; Stoeber, F. Study of the common degradative pathway of hexuronates in Escherichia coli K 12. Purification, properties and individuality of 2-keto-3-deoxy-D-gluconokinase (1971), Biochimie, 53, 771-781.
Organisms: Escherichia coli
Protein: K-12
Natural substrates and products: ATP + 2-dehydro-3-deoxy-D-gluconate -> ADP + 6-phospho-2-dehydro-3-deoxy-D-gluconate (enzyme is induced by galacturonate or glucuronate and is controlled by a single structural gene)
Substrates and products: ATP + 2-dehydro-3-deoxy-D-gluconate -> ADP + 6-phospho-2-dehydro-3-deoxy-D-gluconate; no substrate: 2-deoxy-D-ribose, 2-deoxy-D-glucose, D-gluconate, 2-keto-D-gluconate, 2-oxoglutarate, 2-oxo-3-deoxy-6-phosphogluconate
KM: 1 mM for 2-dehydro-3-deoxy-D-gluconate
pH optimum: 6
Thermal stability: 52 °C (half-life: 6-7 min)

Inagaki, E.; Ukita, Y.; Kumei, M.; Kajihara, Y.; Tahirov, T.H. Crystallization and preliminary crystallographic analysis of 2-keto-3-deoxygluconate kinase from Thermus thermophilus (2004), Acta Crystallogr. Sect. D, 60, 761-763.
Organisms: Thermus thermophilus
Natural substrates and products: ATP + 2-dehydro-3-deoxy-D-gluconate -> ADP + 6-phospho-2-dehydro-3-deoxy-D-gluconate
Cofactors: ATP
Crystal structure: purified recombinant enzyme, free enzyme or in complex with ATP and 2-dehydro-3-deoxy-D-gluconate, method 1: automated microbatch method, 500 nl 23 mg/ml protein mixed with 500 nl screen solution containing 44% v/v methylpentanediol, 10% v/v dioxane, 0.1 M Na HEPES, pH 7.7, and covered with 0.015 ml silicone and parraffin oil mixture, 18°C, crystals grow to final dimensions within 1 month after appearance, method 2: sitting drop vapour diffusion method at 25°C, 0.001 ml 10 mg/ml protein solution mixed with equal volume of reservoir solution and equilibrated against 0.1 ml reservoir solution containing 28% v/v methylpentanediol, 10 mM CaCl2, 0.1 M trisodium citrate buffer, pH 5.6, or for cocrystallization of enzyme with ligands containing 0.35-0.45 M ammonium sulfate and 0.1 M Tris-HCl, pH 8.5, X-ray diffraction structure determination and analysis at 2.1-3.2 A resolution
Names used: 2-keto-3-deoxygluconate kinase; KDGK

Ahmed, H.; Ettema, T.J.; Tjaden, B.; Geerling, A.C.; van der Oost, J.; Siebers, B. The semi-phosphorylative Entner-Doudoroff pathway in hyperthermophilic archaea: a re-evaluation (2005), Biochem. J., 390, 529-540.
Organisms: Saccharolobus solfataricus, Thermoproteus tenax
Cofactors: ATP (absolutely dependent on) [Saccharolobus solfataricus, Thermoproteus tenax]
Metals and ions: Mg2+ (absolutely dependent on) [Saccharolobus solfataricus, Thermoproteus tenax]
KM: 0.178 mM for 2-dehydro-3-deoxy-D-gluconate (pH 7.0, 70°C, recombinant enzyme) [Thermoproteus tenax]
Specific activity: 0.104 µmol/min/mg (recombinant cell extract after heat precipitation step) [Saccharolobus solfataricus]; 41.3 µmol/min/mg (purified recombinant enzyme) [Thermoproteus tenax]
Source tissue: the archaeon grows optimally at 80-85°C and pH 2-4 [Saccharolobus solfataricus]; the archaeon grows optimally at about 90°C and pH 5.0 [Thermoproteus tenax]
Variants: reconstruction of the Entner-Doudoroff pathway with recombinantly produced enzymes of Thermoproteus tenax and Solfolobus solfataricus, overview [Saccharolobus solfataricus, Thermoproteus tenax]
Subunits: x * 32000, recombinant enzyme, SDS-PAGE, x * 33308, sequence calculation [Thermoproteus tenax]
Molecular weight: 32000 Da (x * 32000, recombinant enzyme, SDS-PAGE, x * 33308, sequence calculation) [Thermoproteus tenax]; 33308 Da (x * 32000, recombinant enzyme, SDS-PAGE, x * 33308, sequence calculation) [Thermoproteus tenax]
pH optimum: the archaeon grows optimally at 80-85°C and pH 2-4 [Saccharolobus solfataricus]; the archaeon grows optimally at about 90°C and pH 5.0 [Thermoproteus tenax]; 7 (assay at) [Saccharolobus solfataricus, Thermoproteus tenax]
Temperature optimum: the archaeon grows optimally at 80-85°C and pH 2-4 [Saccharolobus solfataricus]; the archaeon grows optimally at about 90°C and pH 5.0 [Thermoproteus tenax]; 60 °C (assay at) [Saccharolobus solfataricus]; 70 °C (assay at) [Thermoproteus tenax]
Cloning: gene kdgK as part of the ED gene cluster, expresssion in Escherichia coli [Saccharolobus solfataricus]; gene kdgK as part of the ED gene cluster, expresssion in Escherichia coli as soluble proein at low rate [Thermoproteus tenax]
Purification: recombinant enzyme from Escherichia coli, by heat precipitation and gel filtration [Thermoproteus tenax]

Ohshima, N.; Inagaki, E.; Yasuike, K.; Takio, K.; Tahirov, T.H. Structure of Thermus thermophilus 2-keto-3-deoxygluconate kinase: evidence for recognition of an open chain substrate (2004), J. Mol. Biol., 340, 477-489.
Organisms: Thermus thermophilus, Thermus thermophilus HB8 / ATCC 27634 / DSM 579
Reaction and mechanism: ATP + 2-dehydro-3-deoxy-D-gluconate = ADP + 2-dehydro-3-deoxy-6-phospho-D-gluconate (active site structure, substrate binding structure involving amino acid residues L11, G34, A35, N38, Y89, Y103, R105, I134, R167, V247, E251, and E287, 2-dehydro-3-deoxy-D-gluconate is recognized as an open chain structure, catalytic mechanism, Arg167 and Asp251 play a role in transferring the gamma-phosphate of ATP to the 5'-hydroxyl group of 2-dehydro-3-deoxy-D-gluconate) [Thermus thermophilus]
Substrates and products: ATP + 2-dehydro-3-deoxy-D-gluconate -> ADP + 6-phospho-2-dehydro-3-deoxy-D-gluconate (preferred substrate, binding mechanism and structure, overview) [Thermus thermophilus, Thermus thermophilus HB8 / ATCC 27634 / DSM 579]; ATP + 2-keto-D-gluconate -> ADP + 6-phospho-2-keto-D-gluconate [Thermus thermophilus, Thermus thermophilus HB8 / ATCC 27634 / DSM 579]; enzyme shows high substrate specificity, no activity with glucose, fructose, ribose, xylitol, gluconate, and gluconic acid lactone [Thermus thermophilus, Thermus thermophilus HB8 / ATCC 27634 / DSM 579]
Cofactors: ATP (binding mechanism and structure, overview) [Thermus thermophilus]
Metals and ions: K+ (1.8fold activating at 0.1 M KCl) [Thermus thermophilus]; Mg2+ (essential for activity, best at 5 mM) [Thermus thermophilus]; no effect by Na+ [Thermus thermophilus]
KM: 0.32 mM for 2-dehydro-3-deoxy-D-gluconate (pH 7.4, 35°C, in presence of 5 mM MgCl2 and 0.1 M KCl) [Thermus thermophilus]; 3.6 mM for 2-keto-D-gluconate (pH 7.4, 35°C, in presence of 5 mM MgCl2 and 0.1 M KCl) [Thermus thermophilus]
kcat: 2.2 s-1 for 2-keto-D-gluconate (pH 7.4, 35°C, in presence of 5 mM MgCl2 and 0.1 M KCl) [Thermus thermophilus]; 11 s-1 for 2-dehydro-3-deoxy-D-gluconate (pH 7.4, 35°C, in presence of 5 mM MgCl2 and 0.1 M KCl) [Thermus thermophilus]
Subunits: hexamer ((alphabeta)3) [Thermus thermophilus]; hexamer ((alphabeta)3, each subunit is composed of a larger alpha/beta domain and a smaller beta-sheet) [Thermus thermophilus]; each subunit is composed of a larger alpha/beta domain and a smaller beta-sheet [Thermus thermophilus]
Molecular weight: 160000 Da (dynamic light scattering and gel filtration) [Thermus thermophilus]
pH optimum: 6-9 (broad optimum) [Thermus thermophilus]
Temperature optimum: 35 °C (assay at) [Thermus thermophilus]
Crystal structure: 2 enzyme crystal forms, X-ray diffraction structure determination and analysis at 2.3 and 3.2 A resolution, respectively, molecular replacement, enzyme in complex with ATP, with 2-dehydro-3-deoxy-D-gluconate and ATP analogue adenosine 5'-(beta,gamma-imino)triphosphate, i.e. AMP-PNP, or with 2-dehydro-3-deoxy-D-gluconate and ATP, X-ray diffraction structure determination and analysis at 2.1 A resolution [Thermus thermophilus]
Names used: 2-keto-3-deoxygluconate kinase [Thermus thermophilus]; KDGK [Thermus thermophilus]

Jung, J.H.; Lee, S.B. Identification and characterization of Thermoplasma acidophilum 2-keto-3-deoxy-D-gluconate kinase: A new class of sugar kinases (2005), Biotechnol. Bioprocess Eng., 10, 535-539.
Organisms: Thermoplasma acidophilum
Substrates and products: ATP + 2-dehydro-3-deoxy-D-gluconate -> ADP + 6-phospho-2-dehydro-3-deoxy-D-gluconate; D-gluconate, 2-keto-D-gluconate, 5-keto-D-gluconate, N-acetylglucosamine, and D-xylose are no substrates
Cofactors: ATP
Specific activity: 15.6 units/mg, at 50°C in 50 mM Tris-HCl, pH 8.0
Post-translational modification: phosphoprotein (dephosphorylation with potato acid phosphatase or bacterial alkaline phosphatase, leads to complete loss of activity)
Subunits: homooctamer (8 * 34000, denaturing SDS-PAGE)
Molecular weight: 34000 Da (8 * 34000, denaturing SDS-PAGE); 36390 Da (calculated from amino acid sequence); 260000 Da (gel filtration)
pH optimum: 4-5
Temperature optimum: 70 °C
Stability: dephosphorylation with potato acid phosphatase or bacterial alkaline phosphatase leads to complete loss of activity
Purification: DEAE Sepharose column chromatography, Q Sepharose column chromatography, Affi-gel blue column chromatography, Sephadex G-75 gel filtration, and Mono Q HR 5/5 column chromatography
Names used: 2-keto-3-deoxy-D-gluconate kinase; KDG kinase; Ta0122

Ohshima, T.; Kawakami, R.; Kanai, Y.; Goda, S.; Sakuraba, H. Gene expression and characterization of 2-keto-3-deoxygluconate kinase, a key enzyme in the modified Entner-Doudoroff pathway of the aerobic and acidophilic hyperthermophile Sulfolobus tokodaii (2007), Protein Expr. Purif., 54, 73-78.
Organisms: Sulfurisphaera tokodaii
Protein: kdgK (Q96XN9)
Substrates and products: ATP + 2-dehydro-3-deoxy-D-gluconate -> ADP + 6-phospho-2-dehydro-3-deoxy-D-gluconate; ATP + 2-keto-D-gluconate -> ADP + 6-phospho-2-keto-D-gluconate; GTP + 2-dehydro-3-deoxy-D-gluconate -> GDP + 6-phospho-2-dehydro-3-deoxy-D-gluconate (94% activity compared to the substrate combination with ATP); GTP + 2-dehydro-3-deoxy-D-gluconate -> GDP + 6-phospho-2-dehydro-3-deoxy-D-gluconate (94% of the activity with ATP); ITP + 2-dehydro-3-deoxy-D-gluconate -> IDP + 6-phospho-2-dehydro-3-deoxy-D-gluconate (66% activity compared to the substrate combination with ATP); ITP + 2-dehydro-3-deoxy-D-gluconate -> IDP + 6-phospho-2-dehydro-3-deoxy-D-gluconate (66% of the activity with ATP); does not accept ADP or AMP as phosphoryl donors; no substrate: UTP, CTP, ADP, GDP, IDP, UDP, CDP, and AMP, D-glucose, D-fructose, and 2-keto-3-deoxyoctonate; TTP + 2-dehydro-3-deoxy-D-gluconate -> TDP + 6-phospho-2-dehydro-3-deoxy-D-gluconate (43% activity compared to the substrate combination with ATP); TTP + 2-dehydro-3-deoxy-D-gluconate -> TDP + 6-phospho-2-dehydro-3-deoxy-D-gluconate (43% of the activity with ATP)
Cofactors: ATP
Metals and ions: Co2+ (10 mM, required for activity, 98% relative activity compared to Mg2+); Co2+ (98% of the activity with Mg2+); Mg2+ (most effective); Mg2+ (10 mM, required for activity, most effective cation); Mn2+ (73% of the activity with Mg2+); Mn2+ (10 mM, required for activity, 73% relative activity compared to Mg2+); Cu2+ and Ca2+ have no stimulatory effect on activity; divalent kation is required for activity such as Mg2+, Co2+, Ni2+, Zn2+, Mn2+; Ni2+ (92% of the activity with Mg2+); Ni2+ (10 mM, required for activity, 92% relative activity compared to Mg2+); Zn2+ (10 mM, required for activity, 75% relative activity compared to Mg2+); Zn2+ (75% of the activity with Mg2+)
KM: 0.027 mM for 2-dehydro-3-deoxy-D-gluconate (pH 8.5, 50°C); 0.027 mM for 2-dehydro-3-deoxy-D-gluconate (in 50 mM Tris/HCl (pH 8.5) at 50°C); 0.057 mM for ATP (pH 8.5, 50°C); 0.057 mM for ATP (in 50 mM Tris/HCl (pH 8.5) at 50°C, with 2-dehydro-3-deoxy-D-gluconate as substrate); 0.11 mM for ATP (in 50 mM Tris/HCl (pH 8.5) at 50°C, with 2-keto-D-gluconate as substrate); 1.3 mM for 2-keto-D-gluconate (pH 8.5, 50°C); 1.3 mM for 2-keto-D-gluconate (in 50 mM Tris/HCl (pH 8.5) at 50°C)
kcat: 8.26 s-1 for 2-dehydro-3-deoxy-D-gluconate (pH 8.5, 50°C); 8.26 s-1 for 2-dehydro-3-deoxy-D-gluconate (in 50 mM Tris/HCl (pH 8.5) at 50°C); 26.3 s-1 for 2-keto-D-gluconate (pH 8.5, 50°C); 26.3 s-1 for 2-keto-D-gluconate (in 50 mM Tris/HCl (pH 8.5) at 50°C)
Specific activity: development of spectrophotometric assay that uses three coupled reactions to measure activity. Assay displays a linear relationship between time and the increase in absorbance at 340 nm due to NADPH formation
Subunits: homotetramer (4 * 30000, gel filtration); tetramer (4 * 34480, calculated, 4 * 35000, SDS-PAGE)
Molecular weight: 30000 Da (4 * 30000, gel filtration); 34480 Da (calculated from amino acid sequence); 34480 Da (4 * 34480, calculated, 4 * 35000, SDS-PAGE); 35000 Da (SDS-PAGE); 35000 Da (4 * 34480, calculated, 4 * 35000, SDS-PAGE); 120000 Da (gel filtration)
pH optimum: 8.5
pH range: 6.5-8.5 (half of the maximum activity is obtained at pHs 6.5 and 9.5)
Temperature optimum: 80 °C
Temperature range: 50 °C (65% of maximum activity); 90 °C (25% of maximum activity)
pH stability: 4.5 (no activity); 10 (no activity)
Thermal stability: 50 °C (the activity at 50°C is about 65% of the maximum); 80 °C (1 h, no loss of activity); 80 °C (the purified recombinant enzyme is extremely thermostable and retains full activity after heating at 80°C for 1 h); 85 °C (1 h, 50% residual activity); 90 °C (the activity at 90°C is only about 25% of that at 80°C); 90 °C (10 min, 10% residual activity)
Cloning: expressed in Escherichia coli strain BL21(DE3); expression in Escherichia coli
Purification: Butyl Toyopearl column chromatography and Superdex 200 column gel filtration; recombinant protein
Names used: 2-keto-3-deoxygluconate kinase; KDGK

Mathews, I.I.; McMullan, D.; Miller, M.D.; Canaves, J.M.; Elsliger, M.; Floyd, R.; Grzechnik, S.K.; Jaroszewski, L.; Klock, H.E.; Koesema, E.; Kovarik, J.S.; Kreusch, A.; Kuhn, P.; McPhillips, T.M.; Morse, A.T.; Quijano, K.; Rife, C.L.; Schwarzenbacher, R Crystal structure of 2-keto-3-deoxygluconate kinase (TM0067) from Thermotoga maritima at 2.05 A resolution (2007), Proteins Struct. Funct. Bioinform., 70, 603-608.
Organisms: Thermotoga maritima
Protein: TM_0067 (Q9WXS2)
Reaction and mechanism: ATP + 2-dehydro-3-deoxy-D-gluconate = ADP + 2-dehydro-3-deoxy-6-phospho-D-gluconate reaction is initiated by the deprotonation of the hydroxyl group of the substrate by the catalytic base Asp280. A nucleophilic attack on the gamma-phosphate of ATP by the negatively charged hydroxyl group generates the transition state intermediate
Crystal structure: 2.05 A resolution. Comparison with structure of Thermus thermophilus
Cloning: expression in Escherichia coli
Purification: recombinant protein

Kouril, T.; Wieloch, P.; Reimann, J.; Wagner, M.; Zaparty, M.; Albers, S.V.; Schomburg, D.; Ruoff, P.; Siebers, B. Unraveling the function of the two Entner-Doudoroff branches in the thermoacidophilic crenarchaeon Sulfolobus solfataricus P2 (2013), FEBS J., 280, 1126-1138.
Organisms: Saccharolobus solfataricus
Function: malfunction (deletion of the semiphosphorylative Entner-Doudoroff pathway key enzyme 2-keto-3-deoxygluconate kinase in Sulfolobus solfataricus PBL2025 results in a similar growth phenotype on glucose as substrate compared with the wild-type. In contrast, the mutant shows strongly increased concentrations of nonphosphorylative-Entner-Doudoroff intermediates whereas the hexose and pentose phosphates as well as trehalose are decreased. The results indicate (a) that the nonphosphorylative pathway is able to compensate for the missing semiphosphorylative Entner-Doudoroff branch in glucose catabolism, (b) that in addition to its catabolic function the semiphosphorylative Entner-Doudoroff pathway has an additional although not essential role in providing sugar phosphates for anabolism/gluconeogenesis and (c) that glycerate kinase, with its unusual regulatory properties, seems to play a major role in controlling the flux between the glycolytic nonphosphorylative Entner-Doudoroff and the glycolytic/gluconeogenetic semiphosphorylative Entner-Doudoroff pathway)

Pickl, A.; Johnsen, U.; Archer, R.; Schönheit, P. Identification and characterization of 2-keto-3-deoxygluconate kinase and 2-keto-3-deoxygalactonate kinase in the haloarchaeon Haloferax volcanii (2014), FEMS Microbiol. Lett., 361, 76-83.
Organisms: Haloferax volcanii
Protein: kdgK1 (D4GSE6)
Natural substrates and products: ATP + 2-dehydro-3-deoxy-D-gluconate -> ADP + 2-dehydro-3-deoxy-6-phospho-D-gluconate
Names used: 2-keto-3-deoxygluconate kinase; HVO_0549; KDG kinase; KDGK-1

Mathews, I.; McMullan, D.; Miller, M.; Canaves, J.; Elsliger, M.; Floyd, R.; Grzechnik, S.; Jaroszewski, L.; Klock, H.; Koesema, E.; Kovarik, J.; Kreusch, A.; Kuhn, P.; McPhillips, T.; Morse, A.; Quijano, K.; Rife, C.; Schwarzenbacher, R.; Spraggon, G.S. Crystal structure of 2-keto-3-deoxygluconate kinase (TM0067) from Thermotoga maritima at 2.05 A resolution (2008), Proteins, 70, 603-608 .
Organisms: Thermotoga maritima, Thermotoga maritima DSM 3109
Protein: TM_0067 (Q9WXS2) [Thermotoga maritima, Thermotoga maritima DSM 3109]
Function: metabolism (the enzyme occupies a central position in the pectin, galacturonate, and xylan catabolic pathways) [Thermotoga maritima]
Molecular weight: 37601 Da (calculated from sequence) [Thermotoga maritima]
pI: 5.89 (calculated from sequence) [Thermotoga maritima]
Crystal structure: vapor diffusion method, crystal structure is determeined at 2.05 A resolution [Thermotoga maritima]
Names used: 2-keto-3-deoxygluconate kinase [Thermotoga maritima]; TM0067 [Thermotoga maritima]

Nishiyama, R.; Inoue, A.; Ojima, T. Identification of 2-keto-3-deoxy-D-gluconate kinase and 2-keto-3-deoxy-D-phosphogluconate aldolase in an alginate-assimilating bacterium, Flavobacterium sp. strain UMI-01 (2017), Mar. Drugs, 15, 37 .
Organisms: Flavobacterium sp. UMI-01
Protein: A0A0B6VMB0
Natural substrates and products: ATP + 2-dehydro-3-deoxy-D-gluconate -> ADP + 2-dehydro-3-deoxy-6-phospho-D-gluconate
Substrates and products: thin-layer chromatography (TLC) and mass spectrometric analyses of reaction products of recombinant FlKin
Metals and ions: Mg2+ (required)
Specific activity: 0.72 µmol/min/mg (purified recobinant enzyme, pH 7.4, 30°C)
Function: evolution (2-keto-3-deoxy-D-gluconate (KDG) kinase and 2-keto-3-deoxy-6-phosphogluconate (KDPG) aldolase genes, i.e., flkin and flald, are encoded in the assimilating gene cluster in the genome of Flavobacterium sp. strain UMI-01, a member of Bacteroidetes. The amino acid sequences deduced from flkin and flald show low identities with those of corresponding enzymes of Saccharophagus degradans strain 2-40T, a member of Proteobacteria); metabolism (the enzyme is active in alginate degradation. Unsaturated monosaccharide, the end product of alginate lyases, is spontaneously and/or enzymatically converted to an open chain form, DEH, and further converted to 2-keto-3-deoxy-D-gluconate (KDG) by the NAD(P)H-dependent DEH reductase. The KDG is phosphorylated to KDPG by KDG kinase and then split to pyruvate and glyceraldehyde-3-phosphate (GAP) by KDPG aldolase. The alginate-derived pyruvate and GAP are finally metabolized by Kreb's cycle. Alginate-metabolic system of Flavobacterium sp. strain UMI-01, overview); physiological function (the enzyme is active in alginate degradation)
Variants: construction of in vitro alginate-metabolizing system using recombinant enzymes. Alginate is allowed to react with recFlAlyA, recFlAlyB, recFlAlex, recFlRed, recFlKin, and recFlAld in various combinations at 25°C
Subunits: x * 39391, sequence calculation, x * 39000, recombinant enzyme, SDS-PAGE
pH optimum: 7 (recombinant enzyme)
Temperature optimum: 50 °C (recombinant enzyme)
pH stability: 7 (purified recombinant enzyme, 40°C, 30 min, stable)
Thermal stability: 40 °C (purified recombinant enzyme, pH 7.0, 30 min, stable)
Cloning: gene flkin, DNA and amino acid sequence determination and analysis, genetic organization of alginate-assimilating enzyme genes in the genome of Flavobacterium sp. strain UMI-01, sequence comparisons and phylogenetic analysis, recombinant expression of His-tagged enzyme in Escherichia coli strain BL21(DE3), subcloning in Escherichia coli strain DH5alpha
Purification: recombinant His-tagged enzyme from Escherichia coli strain BL21(DE3) by nickel affinity chromatography
Names used: 2-keto-3-deoxy-D-gluconate kinase; FlKin; KDG kinase

Sanchez-Moreno, I.; Trachtmann, N.; Ilhan, S.; Helaine, V.; Lemaire, M.; Guerard-Helaine, C.; Sprenger, G.A. 2-Ketogluconate kinase from Cupriavidusnecator H16 purification, characterization, and exploration of its substrate specificity (2019), Molecules, 24, 2393 .
Organisms: Cupriavidus necator
Protein: kguK (Q0K080) (i.e. Ralstonia eutropha strain H16)
Substrates and products: ATP + 2-dehydro-3-deoxy-D-gluconate <=> ADP + 2-dehydro-3-deoxy-6-phospho-D-gluconate; the substrate specificity analysis reveals that three ketoacids (2-dehydro-3-deoxy-D-gluconate, 2-dehydro-D-gulonate, and 2-dehydro-3-deoxy-D-gulonate) with structures close to the natural substrate (2-dehydro-D-gluconate) are successfully phosphorylated at an efficiency lower than or comparable to 2-dehydrogluconate, as depicted by the measured kinetic constant values. Assay method optimization, overview
Metals and ions: Mg2+ (required)
KM: steady-state kinetics of the recombinant enzyme
Function: physiological function (2-ketogluconate kinase (KGUK) is involved in the glucose and 2-ketogluconate catabolism of several aerobic bacteria, but relatively few bacterial species are able to utilize 2-ketogluconate as the sole carbon source for growth and energy provision)
Subunits: x * 35700, recombinant His-tagged enzyme, SDS-PAGE
pH optimum: 8 (assay at)
Temperature optimum: 37 °C (assay at)
Cloning: gene kguK, recombinant expression of His-tagged enzyme in Escherichia coli strain BL21(DE3) pLysS
Purification: recombinant His-tagged enzyme from Escherichia coli strain BL21(DE3) pLysS by nickel affinity chromatography and desalting gel filtration
Names used: 2-dehydrogluconokinase; 2-ketogluconate kinase; KGUK; KGUKCnec; see also EC 2.7.1.13